8,11,14-Icosatrienoate (cpd02077) in ModelSEED biochemistry

formula C20H33O2, charge -1, mass 305.0; SMILES CCCCC/C=C\C/C=C\C/C=C\CCCCCCC(=O)[O-]; InChIKey HOBAELRKJCKHQD-QNEBEIHSSA-M

Synonyms: (8Z,11Z,14Z)-Icosatrienoic acid; (8Z,11Z,14Z)-eicosa-8,11,14-trienoate; (8Z,11Z,14Z)-eicosatri-8,11,14-enoate; (8Z,11Z,14Z)-eicosatrienoate; (8Z,11Z,14Z)-eicosatrienoic acid; (8Z,11Z,14Z)-icosa-8,11,14-trienoate; (8Z,11Z,14Z)-icosatrienoate; (8Z,11Z,14Z)-icosatrienoic acid

KEGG C03242; MetaCyc CPD-8120; ChEBI 71589

Formed in:
- H2O + 8,11,14-Icosatrienoyl-CoA => CoA + H+ + 8,11,14-Icosatrienoate (rxn11717, EC 3.1.2.2)
- H2O + a dihomo gamma linolenoyl [acp] <=> H+ + 8,11,14-Icosatrienoate + ACP (rxn23283, EC 3.1.2.14)
- Gamma-linolenoyl-groups <=> 8,11,14-Icosatrienoate (rxn24835)
- H2O + dihomo gamma-linolenoyl-CoA <=> CoA + H+ + 8,11,14-Icosatrienoate (rxn28222, EC 3.1.2.2)
- H2O + NADP + eicosanal <=> NADPH + 8 H+ + 8,11,14-Icosatrienoate (rxn36544, EC 1.2.1.5)
- H2O + NAD + eicosanal <=> NADH + 8 H+ + 8,11,14-Icosatrienoate (rxn36545, EC 1.2.1.5)
- H2O + (8Z,11Z,14Z)-eicosatrienamide => NH3 + 8,11,14-Icosatrienoate (rxn55374)
- H2O + CPD-17283 <=> 2 H+ + 8,11,14-Icosatrienoate + RH (rxn57118)
Consumed in:
- O2 + 8,11,14-Icosatrienoate + Donor-H2 <=> 2 H2O + Arachidonate + Acceptor (rxn24837, EC 1.14.19.-)
- NADPH + 8,11,14-Icosatrienoate => H2O + NADP + 2 H+ + Abietal (rxn36564, EC 1.2.1.5)
- NADH + 8,11,14-Icosatrienoate => H2O + NAD + 2 H+ + Abietal (rxn36565, EC 1.2.1.5)
- NADPH + 8,11,14-Icosatrienoate => H2O + NADP + 2 H+ + levopimaradienal (rxn36566, EC 1.2.1.5)
- NADH + 8,11,14-Icosatrienoate => H2O + NAD + 2 H+ + levopimaradienal (rxn36567, EC 1.2.1.5)
- NADPH + 8,11,14-Icosatrienoate => H2O + NADP + 2 H+ + neoabietadienal (rxn36568, EC 1.2.1.5)
- NADH + 8,11,14-Icosatrienoate => H2O + NAD + 2 H+ + neoabietadienal (rxn36569, EC 1.2.1.5)
- NADPH + 8,11,14-Icosatrienoate => H2O + NADP + 2 H+ + Palustradienal (rxn36570, EC 1.2.1.5)
- NADH + 8,11,14-Icosatrienoate => H2O + NAD + 2 H+ + Palustradienal (rxn36571, EC 1.2.1.5)
- NADPH + 8,11,14-Icosatrienoate => H2O + NADP + 4 H+ + dehydroabietadienal (rxn36572, EC 1.2.1.5)
- NADH + 8,11,14-Icosatrienoate => H2O + NAD + 4 H+ + dehydroabietadienal (rxn36573, EC 1.2.1.5)
- NADPH + 8,11,14-Icosatrienoate => H2O + NADP + 2 H+ + Isopimaradienal (rxn36574, EC 1.2.1.5)
- NADH + 8,11,14-Icosatrienoate => H2O + NAD + 2 H+ + Isopimaradienal (rxn36575, EC 1.2.1.5)
- O2 + 8,11,14-Icosatrienoate => (12S)-hydroperoxy-(8Z,10E,14Z)-eicosatrienoate (rxn51370)
- O2 + 8,11,14-Icosatrienoate => (8Z,10E,14Z)-12-hydroperoxyeicosatrienoate (rxn51738)
- 2 O2 + 8,11,14-Icosatrienoate => prostaglandin G1 (rxn52955)
- O2 + 8,11,14-Icosatrienoate => (8R)-hydroperoxy-(9E,11Z,14Z)-eicosatrienoate (rxn53124)
- O2 + 8,11,14-Icosatrienoate => 10-hydroperoxy-(8Z,11Z,14Z)-eicosatrienoate (rxn53125)
- O2 + 8,11,14-Icosatrienoate => 11-hydroperoxy-(8Z,12E,14Z)-eicosatrienoate (rxn53126)
- O2 + 8,11,14-Icosatrienoate => (15S)-hydroperoxy-(8Z,11Z,13E)-eicosatrienoate (rxn55071)
- O2 + 8,11,14-Icosatrienoate => 15-hydroperoxy-(8Z,11Z,13E)-eicosatrienoate (rxn55438)
- O2 + 2 H+ + 8,11,14-Icosatrienoate + 2 FERROCYTOCHROME-B5 <=> 2 H2O + Arachidonate + 2 FERRICYTOCHROME-B5 (rxn57305)
- 2 O2 + 8,11,14-Icosatrienoate + Donor-H2 <=> H2O + Acceptor + prostaglandin H1 (rxn58765)